xanthine phosphoribosyltransferase (EC 2.4.2.22): catalytic mechanism

Xanthine-guanine phosphoribosyltransferase catalyses the conversion of guanine, xanthine and, to a lesser extent, hypoxanthine to GMP, XMP and IMP, respectively. E. coli has three PRTases, which are components of the purine salvage pathway. The EC number reaction is shown in the opposite direction to that thought to happen in vitro.
Reference protein: Xanthine-guanine phosphoribosyltransferase, gpt (P0A9M5) of Escherichia coli (strain K12)
Reaction: diphosphate(3-) (CHEBI:33019) + 5'-xanthylate(2-) (CHEBI:57464) => 9H-xanthine (CHEBI:17712) + 5-O-phosphonato-alpha-D-ribofuranosyl diphosphate(5-) (CHEBI:58017)

Catalytic residues:
- Asp88 (Asp88 in PDB 1a95 chain A, CATH 3.40.50.2020): electrostatic stabiliser
- Asp89 (Asp89 in PDB 1a95 chain A, CATH 3.40.50.2020): electrostatic stabiliser
- Asp92 (Asp92 in PDB 1a95 chain A, CATH 3.40.50.2020): proton shuttle (general acid/base)

Mechanism proposal 1 (rating 3 of 3): alpha-D-5-phosphoribosyl 1-pyrophosphate binds before the purine in an ordered sequential mechanism. Once both substrates are in the active site, Asp92 deprotonates the purine which initiates a nucleophilic attack upon the C2 of the ribose ring of alpha-D-5-phosphoribosyl 1-pyrophosphate in a substitution reaction, eliminating diphosphate.
Step 1. 
References: Structures of free and complexed forms of Escherichia coli xanthine-guanine phosphoribosyltransferase1 1Edited by R. Huber (PMID:9743633); The 2.0 A structure of human hypoxanthine-guanine phosphoribosyltransferase in complex with a transition-state analog inhibitor. (PMID:10360366); Crystal Structure ofEscherichia coliXanthine Phosphoribosyltransferase† (PMID:9100006); Crystal Structure ofToxoplasma gondiiHypoxanthine-Guanine Phosphoribosyltransferase with XMP, Pyrophosphate, and Two Mg2+Ions Bound: Insights into the Catalytic Mechanism†,‡ (PMID:10545171); Kinetic mechanism of Plasmodium falciparum hypoxanthine-guanine-xanthine phosphoribosyltransferase (PMID:26902413); Acidic residues in the purine binding site govern the 6-oxopurine specificity of the Leishmania donovani xanthine phosphoribosyltransferase (PMID:19861168); The Role for an Invariant Aspartic Acid in Hypoxanthine Phosphoribosyltransferases Is Examined Using Saturation Mutagenesis, Functional Analysis, and X-ray Crystallography† (PMID:11258886)
